a 5'-end (5'-triphosphoguanosine)-guanosine in mRNA (cpd42925) in ModelSEED biochemistry

Formed in:
- GTP + H+ + a 5'-end diphospho-guanosine in mRNA <=> PPi + a 5'-end (5'-triphosphoguanosine)-guanosine in mRNA (rxn54942)
- 2 H+ + N(epsilon)-GMP-L-lysyl-[protein] + a 5'-end diphospho-guanosine in mRNA <=> a 5'-end (5'-triphosphoguanosine)-guanosine in mRNA + L-lysyl-[protein] (rxn54943)
Consumed in:
- S-Adenosyl-L-methionine + a 5'-end (5'-triphosphoguanosine)-guanosine in mRNA <=> S-Adenosyl-homocysteine + a 5'-end (N(7)-methyl 5'-triphosphoguanosine)-guanosine in mRNA (rxn54945)